L-asparagine biosynthesis in Enterobacter sp. (strain 638)

Class: Amino-acid biosynthesis

Sub-pathway: L-asparagine from L-aspartate (ammonia route)
Step 1 of 1: Aspartate--ammonia ligase, gene asnA (Ent638_4120), UniProt A4WGE3, EC 6.3.1.1
  L-aspartate + NH4(+) + ATP = L-asparagine + AMP + diphosphate + H(+) [RHEA:11372]
  Location: Cytoplasm
  Evidence for the pathway: by sequence model
